syne1b (ZFIN:ZDB-GENE-071218-4)
Organism: Danio rerio
Type: Gene Ontology causal activity model

Annotated activities:
- syne1b acts causally upstream of or within heart development [mutant phenotype: PMID 28611029]